Pathway figure: Computational tools for nonnatural pathway design: Algorithms, applications, and challenges
Paper: Computational tools for nonnatural pathway design: Algorithms, applications, and challenges. Yushuo Liu, et al. Biodes Res. 2025 Sep;7(3). PMC12709947, F4

Caption: Summary of compounds produced through successfully engineered nonnatural biosynthetic pathways (the red box represents compounds that rely on nonnatural pathway design methods to assist in successfully constructing nonnatural pathways)
